Ndufs6 (MGI:MGI:107932)
Organism: Mus musculus
Type: Gene Ontology causal activity model

Annotated activities:
- Ndufs6 acts causally upstream of or within mitochondrial respiratory chain complex I assembly (occurs in renal cortex) [PMID 23320803]
- Ndufs6 acts causally upstream of or within reproductive system development [PMID 22474353]
- Ndufs6 acts causally upstream of or within multicellular organism growth [PMID 22474353]
- Ndufs6 has no recorded molecular function [GO_REF:0000015]
- Ndufs6 acts causally upstream of or within fatty acid metabolic process [PMID 22474353]
- Ndufs6 acts causally upstream of or within mitochondrion organization [PMID 22474353]
- Ndufs6 acts causally upstream of or within kidney development [PMID 23320803]
- Ndufs6 acts causally upstream of or within muscle contraction [PMID 22474353]
- Ndufs6 acts causally upstream of or within respiratory electron transport chain [PMID 22474353]
- Ndufs6 acts causally upstream of or within circulatory system development [PMID 22474353]
Other statements:
- Ndufs6 (located in mitochondrion) [PMID 22474353]
- Ndufs6 (part of respiratory chain complex I) [PMID 23320803]